The O-antigen Polymerase (OAP) Family (TC 9.B.67)
=================================================

Transporter Classification Database family. Class 9: Incompletely Characterized Transport Systems; subclass 9.B: Putative transport proteins. Superfamily: O-Antigen Polymerase (OAPol) Superfamily.

The O-antigen polymerase (ligase) family (COG3307) consists of proteins of this function. It is probable that O-antigen polymerases facilitate export of intermediates of LPS biosynthesis. Several of the proteins listed in this table are distantly related to each other, but homology has been established (DE Chen and MH Saier, unpublished results). This family may be distantly related to 9.B.128, also designated as an O-antigen polymerase family. A homologue designated IctB or ORF467 in Synechococcus sp. strain PCC7942 was reprted to be a Na+:HCO3- symporter, but this conclusion may have been in error.

The probable transport reaction proposed for OAP family members is:

O-antigen precursor (in) → O-antigen precursor (out).